OptFlux repository model iSO783: Folate Metabolism
Organism: Shewanella oneidensis MR-1
9 reactions and 9 genes.

1. Glycolaldehyde dehydrogenase (GCALDD), EC 1.2.1.21
   Glycolaldehyde + H2O + NAD+ => Glycolate + 2 H + Nicotinamide adenine dinucleotide reduced  (cytosol)

2. Glycolate dehydrogenase NAD (GLYCLTDxr)
   Glycolate + NAD+ <=> Glyoxylate + H + Nicotinamide adenine dinucleotide reduced  (cytosol)

3. Methionyl tRNA formyltransferase (FMETTRS), EC 2.1.2.9
   10 Formyltetrahydrofolate + L Methionyl tRNA Met => N Formylmethionyl tRNA + 5 6 7 8 Tetrahydrofolate  (cytosol)
   Genes: SO0031

4. formate tetrahydrofolate ligase (FTHFL), EC 6.3.4.3
   ATP + Formate + 5 6 7 8 Tetrahydrofolate => 10 Formyltetrahydrofolate + ADP + Phosphate  (cytosol)
   Genes: SO0560

5. formyltetrahydrofolate deformylase (FTHFD), EC 3.5.1.10
   10 Formyltetrahydrofolate + H2O => Formate + H + 5 6 7 8 Tetrahydrofolate  (cytosol)
   Genes: SO1624

6. Glycine Cleavage System (GLYCL), EC 1.4.4.2, 1.8.1.4, 2.1.2.10
   Glycine + NAD+ + 5 6 7 8 Tetrahydrofolate => CO2 + 5 10 Methylenetetrahydrofolate + Nicotinamide adenine dinucleotide reduced + Ammonium  (cytosol)
   Genes: SO0780 and SO0781 and SO0779 and SO0426

7. methylenetetrahydrofolate dehydrogenase NADP (MTHFD), EC 1.5.1.5
   5 10 Methylenetetrahydrofolate + NADP+ <=> 5 10 Methenyltetrahydrofolate + Nicotinamide adenine dinucleotide phosphate reduced  (cytosol)
   Genes: SO1792

8. methenyltetrahydrofolate cyclohydrolase (MTHFC), EC 3.5.4.9
   H2O + 5 10 Methenyltetrahydrofolate <=> 10 Formyltetrahydrofolate + H  (cytosol)
   Genes: SO1792

9. 5 10 methylenetetrahydrofolate reductase NADH (MTHFR2), EC 1.5.1.20
   2 H + 5 10 Methylenetetrahydrofolate + Nicotinamide adenine dinucleotide reduced => 5 Methyltetrahydrofolate + NAD+  (cytosol)
   Genes: SO4054

Genes: SO0031, SO1624, SO0560, SO0780, SO0781, SO0779, SO0426, SO1792, SO4054